MNXR164224: reaction in the MetaNetX namespace

Reaction: UDP + H(+) + 2,2'-bis-(4-hydroxy-3-methybut-2-enyl)-beta,beta-carotene monoglucoside = UDP-alpha-D-glucose + 2,2'-bis-(4-hydroxy-3-methybut-2-enyl)-beta,beta-carotene
Mass and charge balanced.
EC numbers: 2.4.1.M35

The same reaction in each source database:
- MetaCyc RXN-19173: UDP-alpha-D-glucose + 2,2'-bis-(4-hydroxy-3-methybut-2-enyl)-beta,beta-carotene => 2,2'-bis-(4-hydroxy-3-methybut-2-enyl)-beta,beta-carotene monoglucoside + UDP + H+
- ModelSEED rxn46251: UDP-glucose + 2,2'-bis-(4-hydroxy-3-methybut-2-enyl)-beta,beta-carotene = UDP + C.p.450 monoglucoside
